# B4galnt2, beta-1,4-N-acetyl-galactosaminyl transferase 2 (Mus musculus)

Lipid-related gene in the LIPID MAPS Proteome Database (LMP002346). Gene ID 14422. UniProt Q09199.

Synonyms: AI593864; Dlb-1; Dlb1; Galg2; Galgt2; Ggm3; Igf2bp1
Map Location: 11 D 11 59.02 cM
GO function: acetylgalactosaminyltransferase activity (IEA)
GO process: lipid glycosylation (IEA); negative regulation of cell-cell adhesion (IEA); protein glycosylation (IMP); UDP-N-acetylgalactosamine metabolic process (IEA); UDP-N-acetylglucosamine metabolic process (IMP)
GO component: integral component of Golgi membrane (IEA)
Domains: Ganglioside GM2 synthase; Glycosyltransferase 2-like; Nucleotide-diphospho-sugar transferases